MNXR196156: 5-formyluracil,2-oxoglutarate:oxygen oxidoreductase

Reaction: 2-oxoglutarate + 5-formyluracil + O2 = uracil 5-carboxylate + CO2 + H(+) + succinate
Mass and charge balanced.
EC numbers: 1.14.11.6 (thymine dioxygenase)

The same reaction in each source database:
- KEGG R08611 (5-formyluracil,2-oxoglutarate:oxygen oxidoreductase): Uracil 5-carbaldehyde + 2-Oxoglutarate + Oxygen <=> Uracil 5-carboxylate + Succinate + CO2
